Curated chemical-gene interactions, Comparative Toxicogenomics Database
Organism: Oryctolagus cuniculus

Effects on cell and tissue processes:
- the compound results in decreased cell population proliferation, in Lymphocytes (PMID 23949582)
- the compound affects somatic cell DNA recombination, in Lymphocytes (PMID 23949582)

Compound: Mesna (MeSH D015080)
